Reaction: NADPH + O2 + Solavetivol <-> H+ + H2O + NADP+ + Solavetivone (SABIO-RK)

Hyoscyamus muticus: premnaspirodiene oxygenase (EC 1.14.14.151), CYP71D55 (A6YIH8). Source: Functional characterization of premnaspirodiene oxygenase, a cytochrome P450 catalyzing regio- and stereo-specific hydroxylations of diverse sesquiterpene substrates (PMID 17715131).
  - O2 + Solavetivol + NADPH => NADP+ + Solavetivone + H+ + H2O; rate law Michaelis-Menten; recombinant; 30 °C; concentration(unknown compound) 9e-08 M, Km(Solavetivol) 1.2e-06 ± 1e-07 M, concentration(NADPH) 0.0024 M, kcat 0.1 ± 0.01 s^-1, kcat/Km(Solavetivol) 8e+04 M^-1 s^-1